AMP biosynthesis via de novo pathway in Haemophilus influenzae (strain 86-028NP)

Class: Purine metabolism

Sub-pathway: AMP from IMP
Step 1 of 2: Adenylosuccinate synthetase, gene purA (NTHI1407), UniProt Q4QL68, EC 6.3.4.4
  IMP + L-aspartate + GTP = N(6)-(1,2-dicarboxyethyl)-AMP + GDP + phosphate + 2 H(+) [RHEA:15753]
  Cofactors: Mg(2+)
  Location: Cytoplasm
  Function: Plays an important role in the de novo pathway of purine nucleotide biosynthesis. Catalyzes the first committed step in the biosynthesis of AMP from IMP.
  Evidence for the pathway: by sequence model
